Caption: Model of AD induced by i.c.v. injection of Aβ in mice. Partial mimicry of LOAD, but the pathway is artificially biased towards of an end result that is Aβ dependent, and therefore responds to therapy that reduces a TNF cascade that was initially induced by the injected Aβ.
Paper: Amyloid β: one of three danger-associated molecules that are secondary inducers of the proinflammatory cytokines that mediate Alzheimer’s disease. I A Clark, et al. Br J Pharmacol. 2015 Aug;172(15):3714-3727. PMC4523330, Figure 2
Pathway figure: AD induced by i.c.v
